Drug: Methadone (BAN)
KEGG drug D08195

Properties:
- Formula: C21H27NO
- Exact mass: 309.2093
- Mol weight: 309.44

Efficacy:
- Analgesic (narcotic), Opioid receptor agonist, NMDA receptor antagonist

Targets:
- OPRM1
- GRIN (NMDAR)

Pathways of the targets:
- Neuroactive ligand-receptor interaction (hsa04080)
- Glutamatergic synapse (hsa04724)
- Dopaminergic synapse (hsa04728)

Metabolism:
- Enzyme: CYP3A4, CYP2B6; CYP2C8, CYP2C9, CYP2C19, CYP2D6
- Transporter: ABCB1

Interactions:
- CYP induction: CYP3A4, CYP2B6

Class:
- Neuropsychiatric agent
- DG01498  NMDA receptor antagonist
- DG01564  Opioid receptor agonist
- DG01563  mu-Opioid receptor agonist
- Analgesic
- DG01984  Opioid analgesics
- Metabolizing enzyme substrate
- DG02919  CYP2B6 substrate
- DG02918  CYP2C8 substrate
- DG01642  CYP2C9 substrate
- DG01639  CYP2C19 substrate
- DG01644  CYP2D6 substrate
- DG01633  CYP3A/CYP3A4 substrate
- DG02913  CYP3A4 substrate
- Metabolizing enzyme inducer
- DG02891  CYP2B6 inducer
- DG02853  CYP3A/CYP3A4 inducer
- DG01635  CYP3A4 inducer
- Transporter substrate
- DG01665  ABCB1 substrate

Classification:
- Anatomical Therapeutic Chemical (ATC) classification > N NERVOUS SYSTEM > N07 OTHER NERVOUS SYSTEM DRUGS > N07B DRUGS USED IN ADDICTIVE DISORDERS > N07BC Drugs used in opioid dependence > N07BC02 Methadone
- Drug groups > Neuropsychiatric agent > DG01498  NMDA receptor antagonist > DG00999  Methadone
- Drug groups > Neuropsychiatric agent > DG01564  Opioid receptor agonist > DG01563  mu-Opioid receptor agonist > DG00999  Methadone
- Drug groups > Analgesic > DG01984  Opioid analgesics > DG00999  Methadone
- Drug groups > Metabolizing enzyme substrate > DG02919  CYP2B6 substrate > DG00999  Methadone
- Drug groups > Metabolizing enzyme substrate > DG02918  CYP2C8 substrate > DG00999  Methadone
- Drug groups > Metabolizing enzyme substrate > DG01642  CYP2C9 substrate > DG00999  Methadone
- Drug groups > Metabolizing enzyme substrate > DG01639  CYP2C19 substrate > DG00999  Methadone
- Drug groups > Metabolizing enzyme substrate > DG01644  CYP2D6 substrate > DG00999  Methadone
- Drug groups > Metabolizing enzyme substrate > DG01633  CYP3A/CYP3A4 substrate > DG02913  CYP3A4 substrate > DG00999  Methadone
- Drug groups > Metabolizing enzyme inducer > DG02891  CYP2B6 inducer > DG00999  Methadone
- Drug groups > Metabolizing enzyme inducer > DG02853  CYP3A/CYP3A4 inducer > DG01635  CYP3A4 inducer > DG00999  Methadone
- Drug groups > Transporter substrate > DG01665  ABCB1 substrate > DG00999  Methadone
- Target-based classification of drugs > G Protein-coupled receptors > Rhodopsin family > Opioid > OPRM1
- Target-based classification of drugs > Ion channels > Ligand-gated ion channels > Glutamate (ionotropic), NMDA > GRIN (NMDAR)
- Drug metabolizing enzymes and transporters [br08309.html] > Drug metabolizing enzymes
- Drug metabolizing enzymes and transporters [br08309.html] > Drug transporters
- Narcotics and psychotropics in Japan [br08308.html] > Narcotics by Control Act Article 2 Table 1 (76 substances)

Comment:
- Synthetic opioid
- Phenylpiperidine derivative
- Same as: C07163
- ATC code: N07BC02
- Chemical structure group: DG00999
- Product (DG00999): D02102<JP/US>

Cross-references:
- CAS: 76-99-3
- PubChem: 96024885
- ChEBI: 6807
- LigandBox: D08195
- J-GLOBAL: J4.190D
